microRNA: hsa-miR-1185-2-3p
Species: Homo sapiens
Database: DIANA-TarBase

Experimentally supported targets (24):
- AKAP11 (A-kinase anchoring protein 11)
- ARF3 (ARF GTPase 3)
- ARHGEF7 (Rho guanine nucleotide exchange factor 7)
- ARPC2 (actin related protein 2/3 complex subunit 2)
- ERO1B (endoplasmic reticulum oxidoreductase 1 beta)
- FBXL16 (F-box and leucine rich repeat protein 16)
- FERMT2 (FERM domain containing kindlin 2)
- GMDS (GDP-mannose 4,6-dehydratase)
- GYG1 (glycogenin 1)
- IAPP (islet amyloid polypeptide)
- IL6ST (interleukin 6 cytokine family signal transducer)
- LASP1 (LIM and SH3 protein 1)
- PPP1R9B (protein phosphatase 1 regulatory subunit 9B)
- REXO2 (RNA exonuclease 2)
- RLF (RLF zinc finger)
- SOD2 (superoxide dismutase 2)
- SRGN (serglycin)
- TMEM161B (transmembrane protein 161B)
- TSPYL5 (TSPY like 5)
- TTC8 (tetratricopeptide repeat domain 8)
- TUBE1 (tubulin epsilon 1)
- ZNF124 (zinc finger protein 124)
- ZNF664 (zinc finger protein 664)
- ZNF746 (zinc finger protein 746)
